# Cathinone
KEGG compound C08301
Also called: (2S)-2-Amino-1-phenylpropan-1-one; (-)-Cathinone

[Properties]
Formula: C9H11NO
Exact mass: 149.0841
Mol weight: 149.19

[Reactions]
L-Phenylalanine <=> Cathinone (R08463)
Cathinone <=> D-Cathine (R08464)
Cathinone <=> (-)-Norephedrine (R08466)
Pyruvophenone <=> Cathinone (R09089, EC 2.6.1.-)

[Pathways]
Biosynthesis of various alkaloids (map00996)
Biosynthesis of alkaloids derived from shikimate pathway (map01063)
Metabolic pathways (map01100)
Biosynthesis of secondary metabolites (map01110)

[Classification]
Phytochemical compounds > Alkaloids > Alkaloids derived by amination reactions > Phenylalanine derived alkaloids
Narcotics and psychotropics in Japan [br08308.html] > Narcotics by Cabinet Order Article 1 (163 substances)

[Cross-references]
CAS: 71031-15-7
PubChem: 10499
KNApSAcK: C00001406
NIKKAJI: J18.754B
